MDH2 (Homo sapiens): relations recorded in PathBank
These relations were computed from reaction records, so a cited paper may support only one of the underlying steps.

MDH2 catalyses a step that follows the step catalysed by ACLY [PMID 20167786, 22718913]; ALDH1B1; ALDH2; ALDH4A1; ALDH6A1; DLD; GOT1 [PMID 7460273, 20167786]; HADH; HADHA; HADHB; HAGH; HSD17B10; MDH1; NMNAT3.
MDH2 catalyses a step that precedes the step catalysed by ALDH1B1; ALDH2; ALDH4A1; ALDH6A1; ALDH7A1; ATP6V1B1; BCKDHA; BCKDHB; CS [PMID 6824331, 9792106, 9792662, 9809442, 9933076, 15565635 and 8 more]; DBT; DLD; GLUD1; GOT1 [PMID 7460273, 20167786]; HADH; HADHA; HADHB; HSD17B10; MDH1; NNT; SOD1; SOD2; SOD3.